Organism: Homo sapiens

Receptors in cell-cell communication lists:
1. FCRL1 (Fc receptor-like protein 1): listed by Cellinker (via LIANA), NicheNet v2
2. IL18R1 (Interleukin-18 receptor 1): listed by NicheNet v2
3. LILRA1 (Leukocyte immunoglobulin-like receptor subfamily A member 1): listed by NicheNet v2
4. LILRA3 (Leukocyte immunoglobulin-like receptor subfamily A member 3): listed by NicheNet v2
5. LRRC4 (Leucine-rich repeat-containing protein 4): listed by NicheNet v2

Ligand: NETO2
Protein name: Neuropilin and tolloid-like protein 2